Pathway: CTP biosynthesis via de novo pathway
Organism: Hamiltonella defensa subsp. Acyrthosiphon pisum (strain 5AT)

Class: Pyrimidine metabolism

Sub-pathway: CTP from UDP
Step 2 of 2: CTP synthase, gene pyrG (HDEF_0765), UniProt C4K4K0, EC 6.3.4.2
  UTP + L-glutamine + ATP + H2O = CTP + L-glutamate + ADP + phosphate + 2 H(+) [RHEA:26426]
  L-glutamine + H2O = L-glutamate + NH4(+) [RHEA:15889]
  UTP + NH4(+) + ATP = CTP + ADP + phosphate + 2 H(+) [RHEA:16597]
  Regulation: Allosterically activated by GTP, when glutamine is the substrate; GTP has no effect on the reaction when ammonia is the substrate. The allosteric effector GTP functions by stabilizing the protein conformation that binds the tetrahedral intermediate(s) formed during glutamine hydrolysis. Inhibited by the product CTP, via allosteric rather than competitive inhibition.
  Evidence for the pathway: by sequence model
